MNXR199371: reaction in the MetaNetX namespace

Reaction: alpha-D-glucosamine + N(delta)-hydroxy-N(omega)-methyl-N(omega)-nitroso-L-citrulline + Acceptor = a reduced two electron carrier + L-glutamine + streptozocin
Not balanced or not checked.
Compounds:
- alpha-D-glucosamine (MNXM1105686; chebi:44678), C6H13NO5, charge 0, SMILES N[C@@H]1[C@@H](O)[C@H](O)[C@@H](CO)O[C@@H]1O
- N(delta)-hydroxy-N(omega)-methyl-N(omega)-nitroso-L-citrulline (MNXM747034; chebi:143209), C7H14N4O5, charge 0, SMILES CN(N=O)C(=O)N(O)CCC[C@H]([NH3+])C(=O)[O-]
- Acceptor (MNXM8975; keggC:C00028)
- a reduced two electron carrier (MNXM36; metacycM:Donor-H2), H4*, charge 0, SMILES [H][*]([H])([H])[H]
- L-glutamine (MNXM37; chebi:58359), C5H10N2O3, charge 0, SMILES NC(=O)CC[C@H]([NH3+])C(=O)[O-]
- streptozocin (MNXM82835; chebi:9288), C8H15N3O7, charge 0, SMILES CN(N=O)C(=O)N[C@@H]1[C@@H](O)[C@H](O)[C@@H](CO)O[C@@H]1O

The same reaction in each source database:
- MetaCyc RXN-22540: Ndelta-hydroxy-Nomega-methyl-Nomega'-nitroso-L-citrulline + alpha-D-glucosamine + an oxidized electron carrier => streptozotocin + L-glutamine + a reduced two electron carrier + H+
